Ligand: PCDHA2
Organism: Homo sapiens
Protein name: Protocadherin alpha-2

Receptors in cell-cell communication lists:
- ITGB1 (Integrin beta-1): listed by NicheNet v2
- PCDHA2 (Protocadherin alpha-2): listed by CellChatDB v2; PCDH signalling; cell-cell contact; PMID 35253643, 32694982
- PCDHGA1 (Protocadherin gamma-A1): listed by NicheNet v2
- PCDHGA10 (Protocadherin gamma-A10): listed by NicheNet v2
- PCDHGA11 (Protocadherin gamma-A11): listed by NicheNet v2
- PCDHGA12 (Protocadherin gamma-A12): listed by NicheNet v2
- PCDHGA2 (Protocadherin gamma-A2): listed by NicheNet v2
- PCDHGA3 (Protocadherin gamma-A3): listed by NicheNet v2
- PCDHGA4 (Protocadherin gamma-A4): listed by NicheNet v2
- PCDHGA5 (Protocadherin gamma-A5): listed by NicheNet v2
- PCDHGA6 (Protocadherin gamma-A6): listed by NicheNet v2
- PCDHGA7 (Protocadherin gamma-A7): listed by NicheNet v2
- PCDHGA8 (Protocadherin gamma-A8): listed by NicheNet v2
- PCDHGA9 (Protocadherin gamma-A9): listed by NicheNet v2
- PCDHGB1 (Protocadherin gamma-B1): listed by NicheNet v2
- PCDHGB2 (Protocadherin gamma-B2): listed by NicheNet v2
- PCDHGB3 (Protocadherin gamma-B3): listed by NicheNet v2
- PCDHGB4 (Protocadherin gamma-B4): listed by NicheNet v2
- PCDHGB5 (Protocadherin gamma-B5): listed by NicheNet v2
- PCDHGB6 (Protocadherin gamma-B6): listed by NicheNet v2
- PCDHGB7 (Protocadherin gamma-B7): listed by NicheNet v2
- PCDHGC3 (Protocadherin gamma-C3): listed by NicheNet v2
- PCDHGC4 (Protocadherin gamma-C4): listed by NicheNet v2
- PCDHGC5 (Protocadherin gamma-C5): listed by NicheNet v2